Curated chemical-gene interactions, Comparative Toxicogenomics Database
Organism: Bos taurus

Interactions in context:
- [Iron co-treated with the compound] results in increased activity of CASP3 protein (PMID 16456084)
- [Iron-Dextran Complex co-treated with the compound] results in increased activity of CASP3 protein (PMID 16456084)
- Propranolol inhibits the reaction [[Iron co-treated with the compound] results in increased activity of CASP3 protein] (PMID 16456084)
- Propranolol inhibits the reaction [[Iron-Dextran Complex co-treated with the compound] results in increased activity of CASP3 protein] (PMID 16456084)

Compound: dihydroxyfumarate (MeSH C005998)
